Pathway figure: (i) Role of FA in OA involves the excess SFAs and omega-6 PUFAs in the bloodstream, which can activate NFKB signaling pathway, either directly or indirectly, by attaching to specific receptors
Paper: Advancement on localized targeting via intra-articular administration of lipid-based vesicular nanoparticles for osteoarthritis management. Sourav Mohanto, et al. J Nanobiotechnology. 2026;24(NA). PMC13081400, F2
Text mining of the figure suggests these Homo sapiens genes: IL19, TNF, MMP13, ADAMTS5, MMP9, MMP2

Caption: (i) Role of FA in OA involves the excess SFAs and omega-6 PUFAs in the bloodstream, which can activate NF-κB signaling pathway, either directly or indirectly, by attaching to specific receptors. This activation leads to an increase in the expression of Prostaglandin-endoperoxide synthase (PTGS) or COX, IL-1, MMP13, ADAMTS5, and COL10, worsening the condition of OA. In contrast, MUFAs and omega-3 (n-3) PUFAs can reduce the production of proinflammatory molecules, like TNF-α and IL-1, while also inhibiting the activation of the MAPK and NF-κB signaling pathways. (ii) Role of leptin and adiponectin in OA. The white adipose tissue releases adiponectin and leptin, which attach to their respective receptors, triggering the activation of the MAPK and NF-κB signaling pathways, leading to increased expression of IL-1β, TNF-α, MMP-2, and MMP-9. These proinflammatory cytokines and MMPs affect articular cartilage, subchondral bone, synovial membrane, and other regions, worsening the OA condition, reproduced with permission from Ref [56], under a Creative Commons Attribution 4.0 International License
